# Bile acid synthesis: reactions of human microbiome metabolites

Source: MiMeDB, the Microbial Metabolites Database

## Reactions (main precursor => main product)
3a,7a-Dihydroxy-5b-cholest-24-enoyl-CoA => FAD; enzyme: acyl-CoA oxidase 2, branched chain; type: acyl-coenzyme a oxidase 2, branched chain; source VMH
Hydrogen Ion => NAD; enzyme: aldo-keto reductase family 1, member C4; type: aldo-keto reductase family 1, member c4 (chlordecone reductase; source VMH
3alpha,7alpha-Dihydroxy-5beta-cholestanoyl-CoA => 3a,7a-Dihydroxy-5b-cholest-24-enoyl-CoA; enzyme: alpha-methylacyl-CoA racemase; type: alpha-methylacyl coenzyme a racemase (reductase); source VMH
Choloyl-CoA => Coenzyme A; enzyme: bile acid CoA:amino acid N-acyltransferase; type: bile acid coenzyme a: amino acid n-acyltransferase; source VMH
Chenodeoxyglycocholoyl Coenzyme A => Coenzyme A; enzyme: bile acid CoA:amino acid N-acyltransferase; type: bile acid coenzyme a: amino acid n-acyltransferase; source VMH
Chenodeoxycholoyl-CoA => Coenzyme A; enzyme: bile acid CoA:amino acid N-acyltransferase; type: bile acid coenzyme a: amino acid n-acyltransferase; source VMH